Relations of Homo sapiens FAM90A27P in Comparative Toxicogenomics Database, through Pathway Commons

FAM90A27P is affected by 4,4'-sulfonyldiphenol [PMID 31601247]; malathion [PMID 37047231].